Candidate Homo sapiens genes, from OCR of the figure and alias matching: TGFB1, TNF, TXNIP, TNFSF10, CASP8, AKT1, JUN, CYP1A1, FOS, BCL2, BCL2L1, BID, MT1G, MT1X, IL13, CSF2, GPR65, AQP4, AQP3, AHR, BAX, CASP3, ARNT, NFKB2, GLI2, TWIST2, CREB1, TBP, MYC, NDRG1

Caption: A composite figure from all time points of microarray data showing apoptotic pathways in HepG2 cells when exposed to PCB-153 (70μM) and PCB-77 (70μM). negative direct regulation; → positive direct regulation; binding; → change in expression; → protein modification; indirect effect through chemicals, ion transport, opening of channels etc.). Figure drawn with PathwayAssist 3 software from Ariadne Genomics. A: PCB-153 most likely acts through membrane receptor leading to oxidative stress followed by apoptosis via mitochondrial pathway. B: PCB-77 most likely acts through membrane and nuclear receptor leading to oxidative stress followed by apoptosis via nuclear pathway.
Paper: PCB Congener Specific Oxidative Stress Response by Microarray Analysis using Human Liver Cell Line. Supriyo De, et al. Environ Int. ;36(8):907-917. PMC3018769, F8
Pathway figure: Composite figure from all time points of microarray data showing apoptotic pathways in HepG2 cells when exposed to PCB-153 (70μM) and PCB-77 (70μM)
